ALX1 (ALX homeobox 1)
Signalling relations curated in SPIKE. Organism: Homo sapiens.

- Interacts with: IPO13 (IP) [PMID 16189514]